TALDO1 (Homo sapiens): relations recorded in Comparative Toxicogenomics Database
Gene-to-gene relations here were derived automatically, often by joining two papers through a shared chemical. They need not mean that one gene acts on the other.

TALDO1 has its expression controlled by FGF2 [PMID 37664457]; NAT10 [PMID 35877022]; NOG [PMID 27188386].
TALDO1 has its state changed by AQP7 [PMID 11972053, 32406909]; AQP9 [PMID 11972053, 19341753, 32406909]; AS3MT [PMID 28537708, 32406909]; CTSL [PMID 23968587, 32406909]; GSTO1 [PMID 16930657, 32406909]; OGA; PNP [PMID 12928150, 19248796, 32406909]; SLCO1B1 [PMID 16479312, 32406909].
TALDO1 is affected by 17beta-estradiol [PMID 22217510]; 17beta-hydroxy-17-methylestra-4,9,11-trien-3-one [PMID 17152098]; 2,4-dibromophenyl 2,4,6-tribromophenyl ether [PMID 31675489]; 3,3',5,5'-tetrabromobisphenol A [PMID 31675489]; 4,4'-sulfonyldiphenol [PMID 34186270]; Arsenic Trioxide [PMID 20458559]; Bisphenol B [PMID 34186270]; Macrosphelide A; N(alpha)-methyl-L-tryptophan [PMID 31054353]; Resveratrol [PMID 22234583]; Selenium [PMID 19244175]; aflatoxin B1 [PMID 30157460]; all-trans-retinoic acid [PMID 33167477]; aristolochic acid A [PMID 33212167]; arsenite(3-) [PMID 32406909]; benzo[a]pyrene [PMID 15034205, 21632981, 22316170, 25908611, 26238291]; benzo[e]pyrene [PMID 30157460]; beta-naphthoflavone [PMID 19737606]; bisphenol A [PMID 25181051, 30903817, 31675489, 34186270, 35999755, 37567409]; bisphenol F [PMID 34186270]; cadmium dichloride [PMID 21297351, 25596134]; chloroacetaldehyde [PMID 25596134]; cidofovir anhydrous [PMID 25596134]; cisplatin [PMID 25596134, 27392435]; copper(II) chloride [PMID 17211630].
TALDO1 is affected by copper(II) sulfate [PMID 19549813]; crocidolite asbestos [PMID 29523930]; cyclosporin A [PMID 20106945, 25562108, 25596134]; diethylstilbestrol [PMID 36621641]; dioxygen [PMID 25596134]; dorsomorphin [PMID 27188386]; doxorubicin [PMID 29803840]; enzyme inhibitor [PMID 23301498]; hydralazine [PMID 17183730]; hydroquinone [PMID 20021034]; ifosfamide [PMID 25596134]; isotretinoin [PMID 20436886]; ivermectin [PMID 32959892]; methapyrilene [PMID 30157460]; microcystin RR [PMID 19111056]; norethisterone acetate [PMID 22217510]; phenobarbital [PMID 19159669]; quercetin [PMID 21632981]; rotenone [PMID 33512557]; sodium dodecyl sulfate [PMID 21469165]; sulforaphane [PMID 31838189]; uranium atom [PMID 15672453]; valproic acid [PMID 17183730, 23179753, 25979313, 26272509, 27188386, 29154799]; vorinostat [PMID 20543569].
TALDO1 is in a complex with G3BP1.